cxadr (ZFIN:ZDB-GENE-020814-2)
GO-CAM causal activity model. Organism: Danio rerio.

Annotated activities:
- cxadr acts causally upstream of or within kidney development [PMID 18062954]
- cxadr has virus receptor activity [PMID 12239327]
Other statements:
- cxadr (located in bicellular tight junction) [PMID 18062954]
- cxadr (located in cell surface) [PMID 12239327]